ML 7
Xenopodinae, Comparative Toxicogenomics Database, MeSH C070571

ML 7 results in decreased activity of protein:
- PAK1 (PMID 14597201)

ML 7 affects the localization of protein:
- TTN (PMID 15662726)
